# Freeze-dried pH4 treated human normal immunoglobulin
KEGG drug D08784
Also called: Sanglopor (TN)

Efficacy
- Replenisher (gamma-globulin)

Cross-references
- PubChem: 96025467
